Organism: Streptomycetaceae
Source: RegPrecise 3
Regulator type: Transcription factor
Regulation mode: repressor
Genomes: Streptomyces coelicolor A3(2) (41 genes); Streptomyces avermitilis MA-4680 (39 genes); Streptomyces griseus subsp. griseus NBRC 13350 (41 genes); Streptomyces scabiei 87.22 (37 genes)
Most common sites: TCGTGAAAGCGTTCACAT, TTGTGCACGCGTTCACAA, ATGCGAAACTTTTCACAT, TTGTGAAGGGGCGCACGA, TTGTGATACGGTTCACGA, TTGTGACCTGCTTCACAT

Regulated gene orthologs, most conserved first:
- whiE (WhiB-family transcriptional regulator involved in differentiation and sporulation): 4 of 4 genomes (SCO5240, SAV_3016, SGR_2274, SCAB_30131)
- rex (Redox-sensitive transcriptional regulator Rex): 4 of 4 genomes (SCO3320, SAV_4738, SGR_4154, SCAB_39091)
- hemA (Glutamyl-tRNA reductase (EC 1.2.1.70)): 4 of 4 genomes (SCO3319, SAV_4739, SGR_4155, SCAB_39081)
- hemC (Porphobilinogen deaminase (EC 2.5.1.61)): 4 of 4 genomes (SCO3318, SAV_4740, SGR_4156, SCAB_39071)
- hemD (Uroporphyrinogen-III methyltransferase (EC 2.1.1.107) / Uroporphyrinogen-III synthase (EC 4.2.1.75)): 4 of 4 genomes (SCO3317, SAV_4741, SGR_4157, SCAB_39061)
- ndh (NADH dehydrogenase (EC 1.6.99.3)): 4 of 4 genomes (SCO3092, SAV_3529, SGR_4443, SCAB_54481)
- atpI (ATP synthase protein I): 4 of 4 genomes (SCO5366, SAV_2888, SGR_2170, SCAB_28831)
- atpB (ATP synthase A chain (EC 3.6.3.14)): 4 of 4 genomes (SCO5367, SAV_2887, SGR_2169, SCAB_28821)
- atpE (ATP synthase C chain (EC 3.6.3.14)): 4 of 4 genomes (SCO5368, SAV_2886, SGR_2168, SCAB_28811)
- atpF (ATP synthase B chain (EC 3.6.3.14)): 4 of 4 genomes (SCO5369, SAV_2885, SGR_2167, SCAB_28801)
- atpH (ATP synthase delta chain (EC 3.6.3.14)): 4 of 4 genomes (SCO5370, SAV_2884, SGR_2166, SCAB_28791)
- atpA (ATP synthase alpha chain (EC 3.6.3.14)): 4 of 4 genomes (SCO5371, SAV_2883, SGR_2165, SCAB_28781)
- atpG (ATP synthase gamma chain (EC 3.6.3.14)): 4 of 4 genomes (SCO5372, SAV_2882, SGR_2164, SCAB_28771)
- atpD (ATP synthase beta chain (EC 3.6.3.14)): 4 of 4 genomes (SCO5373, SAV_2881, SGR_2163, SCAB_28761)
- atpC (ATP synthase epsilon chain (EC 3.6.3.14)): 4 of 4 genomes (SCO5374, SAV_2880, SGR_2162, SCAB_28751)
- nuoA (NADH ubiquinone oxidoreductase chain A (EC 1.6.5.3)): 4 of 4 genomes (SCO4562, SAV_4837, SGR_2984, SCAB_38091)
- nuoB (NADH-ubiquinone oxidoreductase chain B (EC 1.6.5.3)): 4 of 4 genomes (SCO4563, SAV_4838, SGR_2983, SCAB_38081)
- nuoC (NADH-ubiquinone oxidoreductase chain C (EC 1.6.5.3)): 4 of 4 genomes (SCO4564, SAV_4839, SGR_2982, SCAB_38071)
- nuoD (NADH-ubiquinone oxidoreductase chain D (EC 1.6.5.3)): 4 of 4 genomes (SCO4565, SAV_4840, SGR_2981, SCAB_38061)
- nuoE (NADH-ubiquinone oxidoreductase chain E (EC 1.6.5.3)): 4 of 4 genomes (SCO4566, SAV_4841, SGR_2980, SCAB_38051)
- nuoF (NADH-ubiquinone oxidoreductase chain F (EC 1.6.5.3)): 4 of 4 genomes (SCO4567, SAV_4842, SGR_2979, SCAB_38041)
- nuoG (NADH-ubiquinone oxidoreductase chain G (EC 1.6.5.3)): 4 of 4 genomes (SCO4568, SAV_4843, SGR_2978, SCAB_38031)
- nuoH (NADH-ubiquinone oxidoreductase chain H (EC 1.6.5.3)): 4 of 4 genomes (SCO4569, SAV_4844, SGR_2977, SCAB_38021)
- nuoI (NADH-ubiquinone oxidoreductase chain I (EC 1.6.5.3)): 4 of 4 genomes (SCO4570, SAV_4845, SGR_2976, SCAB_38011)
- nuoJ (NADH-ubiquinone oxidoreductase chain J (EC 1.6.5.3)): 4 of 4 genomes (SCO4571, SAV_4846, SGR_2975, SCAB_38001)
- nuoK (NADH-ubiquinone oxidoreductase chain K (EC 1.6.5.3)): 4 of 4 genomes (SCO4572, SAV_4847, SGR_2974, SCAB_37991)
- nuoL (NADH-ubiquinone oxidoreductase chain L (EC 1.6.5.3)): 4 of 4 genomes (SCO4573, SAV_4848, SGR_2973, SCAB_37981)
- nuoM (NADH-ubiquinone oxidoreductase chain M (EC 1.6.5.3)): 4 of 4 genomes (SCO4574, SAV_4849, SGR_2972, SCAB_37971)
- nuoN (NADH-ubiquinone oxidoreductase chain N (EC 1.6.5.3)): 4 of 4 genomes (SCO4575, SAV_4850, SGR_2971, SCAB_37961)
- resA (Thiol:disulfide oxidoreductase related to ResA): 4 of 4 genomes (SCO4472, SAV_4798, SGR_4196, SCAB_38661)
- ccdA (Cytochrome c-type biogenesis protein CcdA (DsbD analog)): 4 of 4 genomes (SCO4473, SAV_4799, SGR_4197, SCAB_38651)
- resB (Ccs1/ResB-related putative cytochrome C-type biogenesis protein): 4 of 4 genomes (SCO4474, SAV_4800, SGR_4198, SCAB_38641)
- resC (Cytochrome c-type biogenesis protein CcsA/ResC): 4 of 4 genomes (SCO4475, SAV_4801, SGR_4199, SCAB_38631)
- cydA (Cytochrome d ubiquinol oxidase subunit I (EC 1.10.3.-)): 4 of 4 genomes (SCO3945, SAV_4260, SGR_3646, SCAB_46401)
- cydB (Cytochrome d ubiquinol oxidase subunit II (EC 1.10.3.-)): 4 of 4 genomes (SCO3946, SAV_4259, SGR_3645, SCAB_46411)
- cydCD (ABC transporter permease CydC / ATP-binding protein CydD): 4 of 4 genomes (SCO3947, SAV_4258, SGR_3644, SCAB_46421)
- hppA (Pyrophosphate-energized proton pump (EC 3.6.1.1)): 3 of 4 genomes (SCO3547, SAV_4616, SCAB_40831)
- SCO3101 (Putative lipoprotein): 3 of 4 genomes (SCO3101, SAV_3538, SGR_4433)
- mazG (Triphosphate pyrophosphohydrolase MazG): 3 of 4 genomes (SCO3100, SAV_3537, SGR_4434)
- cyp16 (Putative cytochrome P450 hydroxylase): 2 of 4 genomes (SCO3099, SGR_4436)
- SCO6168 (Hypothetical protein SCO6168): 2 of 4 genomes (SCO6168, SGR_1357)
- SGR_4435 (Tetratricopeptide TPR_4): 1 of 4 genomes (SGR_4435)

Regulog: Rex - Streptomycetaceae
Biological process: Energy metabolism
Effector: NADH
Regulator family: Rex
